Organism: Homo sapiens
Source: Lambert2018, tf assessment

Members (425):
- ADNP, ADNP2, AEBP1, AEBP2, AHCTF1, AHDC1, AKAP8, AKAP8L, AKNA, ANKZF1, ARHGAP35, ARID2, ASH1L, ATMIN, BATF2, BAZ2A, BAZ2B, BHLHA9, BRF2, CAMTA1, CAMTA2, CASZ1, CBLL2, CBX2, CC2D1A, CCDC17, CENPA, CENPS, CENPT, CENPX, CGGBP1, CHAMP1, CHCHD3, CPXCR1, CREB3L3, CSRNP1, CSRNP2, CSRNP3, CXXC4, DACH1, DACH2, DMRTB1, DMTF1, DNTTIP1, DOT1L, DR1, DRAP1, DZIP1, EEA1, FAM170A
- FAM200B, FBXL19, FIZ1, FLYWCH1, GATAD2A, GATAD2B, GLMP, GLYR1, GPBP1, GPBP1L1, GRHL3, GTF2IRD2, GTF2IRD2B, HMG20A, HMGN3, HSFX2, INSM2, JAZF1, JRK, KAT7, KCMF1, KCNIP3, KDM2A, KDM5B, KIN, KMT2B, L3MBTL1, L3MBTL3, L3MBTL4, LEUTX, MBD1, MBD3, MBD4, MBD6, MBNL2, MKX, MSANTD1, MSANTD4, MTERF2, MTERF3, MTERF4, MYPOP, MYRFL, MYSM1, MYT1, NACC2, NANOGNB, NCOA1, NCOA2, NCOA3
- NFX1, NFXL1, NKRF, NME2, OVOL3, PA2G4, PCGF2, PCGF6, PEG3, PHF19, PHF20, PHF21A, PIN1, PLSCR1, POGK, POU5F2, PRDM10, PRDM13, PRDM2, PRDM5, PRDM8, PREB, PRMT3, PRR12, PURB, PURG, RAG1, RBCK1, RBSN, REPIN1, REXO4, RFX8, RLF, SAFB, SAFB2, SALL3, SCAND3, SCMH1, SCML4, SETBP1, SETDB2, SGSM2, SKI, SKIL, SLC2A4RG, SMYD3, SNAPC2, SNAPC4, SNAPC5, SOHLH1
- SON, SP100, SP110, SP140, SP140L, SPEN, SRCAP, TBPL1, TCF20, TERB1, TERF1, TET2, TET3, THAP10, THAP11, THAP2, THAP3, THAP4, THAP5, THAP6, THAP7, THAP8, THAP9, THYN1, TIGD3, TIGD4, TIGD5, TIGD7, TMF1, TPRX1, TRAFD1, TSC22D1, TSHZ1, TSHZ2, TSHZ3, TTF1, USF3, WIZ, ZBED2, ZBED3, ZBED4, ZBED5, ZBTB10, ZBTB17, ZBTB21, ZBTB24, ZBTB25, ZBTB38, ZBTB39, ZBTB40
- ZBTB41, ZBTB46, ZBTB47, ZBTB5, ZBTB8A, ZBTB8B, ZBTB9, ZC3H8, ZFAT, ZFP37, ZFP62, ZFP91, ZFPM1, ZFPM2, ZFTA, ZGLP1, ZGPAT, ZHX2, ZHX3, ZKSCAN4, ZKSCAN8, ZMAT1, ZMAT4, ZNF107, ZNF112, ZNF131, ZNF138, ZNF14, ZNF142, ZNF155, ZNF160, ZNF165, ZNF195, ZNF20, ZNF207, ZNF208, ZNF215, ZNF221, ZNF226, ZNF227, ZNF229, ZNF230, ZNF233, ZNF234, ZNF239, ZNF24, ZNF251, ZNF253, ZNF256, ZNF268
- ZNF275, ZNF277, ZNF280B, ZNF280C, ZNF280D, ZNF286A, ZNF286B, ZNF292, ZNF318, ZNF319, ZNF326, ZNF335, ZNF346, ZNF347, ZNF358, ZNF362, ZNF365, ZNF366, ZNF367, ZNF385A, ZNF385B, ZNF385C, ZNF391, ZNF395, ZNF397, ZNF404, ZNF407, ZNF408, ZNF414, ZNF420, ZNF426, ZNF428, ZNF43, ZNF438, ZNF446, ZNF451, ZNF461, ZNF462, ZNF469, ZNF470, ZNF471, ZNF473, ZNF474, ZNF48, ZNF488, ZNF491, ZNF493, ZNF497, ZNF500, ZNF503
- ZNF507, ZNF510, ZNF511, ZNF512, ZNF512B, ZNF514, ZNF516, ZNF517, ZNF518A, ZNF518B, ZNF526, ZNF532, ZNF536, ZNF544, ZNF546, ZNF551, ZNF556, ZNF559, ZNF560, ZNF568, ZNF569, ZNF57, ZNF572, ZNF575, ZNF576, ZNF577, ZNF578, ZNF579, ZNF583, ZNF585B, ZNF587B, ZNF592, ZNF598, ZNF599, ZNF600, ZNF606, ZNF607, ZNF608, ZNF609, ZNF618, ZNF623, ZNF624, ZNF625, ZNF629, ZNF630, ZNF639, ZNF644, ZNF646, ZNF648, ZNF654
- ZNF66, ZNF665, ZNF668, ZNF670, ZNF672, ZNF676, ZNF678, ZNF683, ZNF687, ZNF688, ZNF689, ZNF696, ZNF699, ZNF70, ZNF700, ZNF703, ZNF705EP, ZNF706, ZNF709, ZNF710, ZNF717, ZNF721, ZNF724, ZNF726, ZNF728, ZNF729, ZNF732, ZNF746, ZNF747, ZNF750, ZNF763, ZNF772, ZNF773, ZNF775, ZNF780B, ZNF781, ZNF788P, ZNF80, ZNF800, ZNF804A, ZNF804B, ZNF813, ZNF814, ZNF827, ZNF829, ZNF83, ZNF830, ZNF831, ZNF835, ZNF836
- ZNF837, ZNF841, ZNF843, ZNF844, ZNF845, ZNF850, ZNF853, ZNF865, ZNF878, ZNF888, ZNF91, ZNF92, ZNF99, ZSCAN12, ZSCAN18, ZSCAN2, ZSCAN20, ZSCAN21, ZSCAN25, ZSCAN32, ZSCAN5B, ZUP1, ZXDA, ZXDB, ZXDC

Category: Likely to be sequence specific TF